Relations of Homo sapiens NDUFV3 in PhosphoSitePlus, through Pathway Commons

NDUFV3 has its phosphorylation controlled by CDK1 [PMID 19581576, 22424773, 23186163, 23312004, 23749302, 24275569 and 5 more].